Repaglinide (PW124621)

Organism: Homo sapiens
Category: Metabolic

Summary
Repaglinide is rapidly metabolized via oxidation and dealkylation by cytochrome P450 3A4 and 2C9 to form the major dicarboxylic acid derivative (M2). Further oxidation produces the aromatic amine derivative (M1). Glucuronidation of the carboxylic acid group of repaglinide yields an acyl glucuronide (M7). Several other unidentified metabolites have been detected. Repaglinide metabolites to not possess appreciable hypoglycemic activity. (DrugBank)

Proteins
Solute carrier organic anion transporter family member 1B1 (SLCO1B1, Q9Y6L6); Bile salt export pump (ABCB11, O95342); Cytochrome P450 2C8 (CYP2C8, P10632); Cytochrome P450 3A4 (CYP3A4, P08684)

Compounds and other labels in the diagram
Repaglinide

References
PMID 29126136